MNXR120159: reaction in the MetaNetX namespace

Reaction: (9Z,12Z)-octadecadienoate + echinocandin B nucleus = echinocandin B + H2O
Mass and charge balanced.
EC numbers: 3.5.1; 3.5.1.-

The same reaction in each source database:
- MetaCyc RXN-16523: echinocandin B + H2O => echinocandin B nucleus + linoleate
- ModelSEED rxn40799: H2O + echinocandin B = Linoleate + echinocandin B nucleus
